Data on one enzyme class from the literature (BRENDA)
Reaction: 2 S-adenosyl-L-methionine + tricetin = 2 S-adenosyl-L-homocysteine + 3',5'-O-dimethyltricetin

Natural substrates and products:
- S-adenosyl-L-methionine + selgin -> S-adenosyl-L-homocysteine + tricin; Oryza sativa Japonica Group [Lam 2015]
- S-adenosyl-L-methionine + tricetin -> S-adenosyl-L-homocysteine + selgin; Oryza sativa Japonica Group [Lam 2015]

Substrates and products:
- 2 S-adenosyl-L-methionine + tricetin -> 2 S-adenosyl-L-homocysteine + 3',5'-O-dimethyltricetin (stepwise methylation of tricetin to its 3'-mono- and 3',5'-dimethyl ethers (major product). The enzyme also catalyzes the 3'-O-methylation of luteolin (EC 2.1.1.42) and the methylation of 5-hydroxyferulic acid and quercetin, prefers tricetin over luteolin); Hordeum vulgare [Zhou 2008]
- 2 S-adenosyl-L-methionine + tricetin -> 2 S-adenosyl-L-homocysteine + 3',5'-O-dimethyltricetin (the enzyme also catalyzes the 3'-O-methylation of luteolin (EC 2.1.1.42) and the methylation of 5-hydroxyferulic acid and quercetin, prefers tricetin over luteolin); Zea mays [Zhou 2008]
- 2 S-adenosyl-L-methionine + tricetin -> 2 S-adenosyl-L-homocysteine + 3',5'-O-dimethyltricetin (the enzyme catalyzes the stepwise methylation of tricetin to its 3'-mono- and 3',5'-dimethyl ethers. In contrast with the wheat enzyme, tricetin dimethyl ether is not converted to its 3',4',5'-trimethylated ester derivatives. The enzyme also catalyzes the methylation of luteolin, myricetin (formation of the 3',5'-dimethyl ether of myricetin, EC 2.1.1.149) and caffeoyl-CoA. ROMT-15 exhibits similar Kcat/Km values for the four substrates. ROMT-15 can not utilize naringenin, apigenin, or kaempferol. The 2,3-double bond and the O-dihydroxyl group are both required for catalytic activity); Oryza sativa [Lee 2008]
- 2 S-adenosyl-L-methionine + tricetin -> 2 S-adenosyl-L-homocysteine + 3',5'-O-dimethyltricetin (the enzyme catalyzes the stepwise methylation of tricetin to its 3'-mono- and 3',5'-dimethyl ethers. In contrast with the wheat enzyme, tricetin dimethyl ether is not converted to its 3',4',5'-trimethylated ester derivatives. The enzyme also catalyzes the methylation of luteolin, myricetin (formation of the 3',5'-dimethyl ether of myricetin, EC 2.1.1.149) and caffeoyl-CoA. ROMT-17 prefers tricetin. ROMT-15 can not utilize naringenin, apigenin, or kaempferol. The 2,3-double bond and the O-dihydroxyl group are both required for catalytic activity); Oryza sativa [Lee 2008]
- S-adenosyl-L-methionine + 3'-O-methyltricetin -> S-adenosyl-L-homocysteine + 3',5'-O-dimethyltricetin (the enzyme catalyzes the stepwise methylation of tricetin to its 3'-mono- and 3',5'-dimethyl ethers (major product). In contrast with the wheat enzyme, tricetin dimethyl ether is not converted to its 3',4',5'-trimethylated ester derivatives); Hordeum vulgare, Zea mays [Zhou 2008]
- S-adenosyl-L-methionine + 3'-O-methyltricetin -> S-adenosyl-L-homocysteine + 3',5'-O-dimethyltricetin (the enzyme catalyzes the stepwise methylation of tricetin to its 3'-mono- and 3',5'-dimethyl ethers. In contrast with the wheat enzyme, tricetin dimethyl ether is not converted to its 3',4',5'-trimethylated ester derivatives); Oryza sativa [Lee 2008]
- S-adenosyl-L-methionine + tricetin -> S-adenosyl-L-homocysteine + 3'-O-methyltricetin (the enzyme catalyzes the stepwise methylation of tricetin to its 3'-mono- and 3',5'-dimethyl ethers (major product). In contrast with the wheat enzyme, tricetin dimethyl ether is not converted to its 3',4',5'-trimethylated ester derivatives); Hordeum vulgare, Zea mays [Zhou 2008]
- S-adenosyl-L-methionine + tricetin -> S-adenosyl-L-homocysteine + 3'-O-methyltricetin (the enzyme catalyzes the stepwise methylation of tricetin to its 3'-mono- and 3',5'-dimethyl ethers. In contrast with the wheat enzyme, tricetin dimethyl ether is not converted to its 3',4',5'-trimethylated ester derivatives); Oryza sativa [Lee 2008]

Cofactors:
- S-adenosyl-L-methionine; Oryza sativa [Lee 2008]

Metals and ions:
- requires no Mg2+; Hordeum vulgare, Zea mays [Zhou 2008]
- Co2+ (the enzyme is metal-dependent, Mg2+ is the best cation for catalytic activity, Co2+ shows 41% of the activity with Mg2+ (with quercetin as substrate)); Oryza sativa [Lee 2008]
- Co2+ (the enzyme is metal-dependent, Mg2+ is the best cation for catalytic activity, Co2+ shows 82% of the activity with Mg2+ (with quercetin as substrate)); Oryza sativa [Lee 2008]
- Mg2+ (the enzyme is metal-dependent, Mg2+ is the best cation for catalytic activity (with quercetin as substrate)); Oryza sativa [Lee 2008]
- Mn2+ (the enzyme is metal-dependent, Mg2+ is the best cation for catalytic activity, Mn2+ shows 69% of the activity with Mg2+ (with quercetin as substrate)); Oryza sativa [Lee 2008]
- Mn2+ (the enzyme is metal-dependent, Mg2+ is the best cation for catalytic activity, Mn2+ shows 74% of the activity with Mg2+ (with quercetin as substrate)); Oryza sativa [Lee 2008]

KM:
- 0.00248 mM for tricetin (30°C); Hordeum vulgare [Zhou 2008]
- 0.036 mM for tricetin (pH 7.5, 37°C); Oryza sativa [Lee 2008]
- 0.0417 mM for tricetin (37°C); Zea mays [Zhou 2008]
- 0.072 mM for tricetin (pH 7.5, 37°C); Oryza sativa [Lee 2008]

kcat/KM:
- 0.949 mM-1 s-1 for tricetin (pH 7.5, 37°C); Oryza sativa [Lee 2008]
- 2.83 mM-1 s-1 for tricetin (pH 7.5, 37°C); Oryza sativa [Lee 2008]

Function:
- Oryza sativa variety Njavara contains a high content of tricin, it is used as therpeutic in ajurvedal medical treatment, overview. Tricin mediated reduction of LPS induced COX-2 activity and PGE2 production, inhibits LPS-induced TNF-alpha and IL-6 production, and attenuates LPS induced production of matrix metalloproteinases by hPBMCs. Tricin is highly inhibitory for inflammatory enzymes, overview; Oryza sativa [Shalini 2012]

Source tissue:
- Oryza sativa variety Njavara contains a high content of tricin; Oryza sativa [Shalini 2012]
- root; Oryza sativa [Lee 2008]
- stem; Oryza sativa [Lee 2008]
- stem (expressed in stems only); Oryza sativa [Lee 2008]

Variants:
- D168L (mutation abolishes activity (with quercetin as substrate)); Oryza sativa [Lee 2008]
- D194L (mutation abolishes activity (with quercetin as substrate)); Oryza sativa [Lee 2008]
- D209L (mutation abolishes activity (with quercetin as substrate)); Oryza sativa [Lee 2008]
- D234L (mutation abolishes activity (with quercetin as substrate)); Oryza sativa [Lee 2008]
- E112L (mutation results in 40% loss of activity (with quercetin as substrate)); Oryza sativa [Lee 2008]
- E69L (mutation results in 14% loss of activity (with quercetin as substrate)); Oryza sativa [Lee 2008]
- N195I (mutation abolishes activity (with quercetin as substrate)); Oryza sativa [Lee 2008]
- N235I (mutation abolishes activity (with quercetin as substrate)); Oryza sativa [Lee 2008]

Subunits:
- x * 30600, SDS-PAGE, glutathione S-transferase fusion protein; Oryza sativa [Lee 2008]
- x * 31100, SDS-PAGE, glutathione S-transferase fusion protein; Oryza sativa [Lee 2008]
- x * 38700, calculated from sequence; Hordeum vulgare [Zhou 2008]
- x * 39600, calculated from sequence; Zea mays [Zhou 2008]

Molecular weight:
- 30600 Da (x * 30600, SDS-PAGE, glutathione S-transferase fusion protein); Oryza sativa [Lee 2008]
- 31100 Da (x * 31100, SDS-PAGE, glutathione S-transferase fusion protein); Oryza sativa [Lee 2008]
- 38700 Da (x * 38700, calculated from sequence); Hordeum vulgare [Zhou 2008]
- 39600 Da (x * 39600, calculated from sequence); Zea mays [Zhou 2008]

pH optimum:
- 7.5; Hordeum vulgare, Zea mays [Zhou 2008]
- 7.5 (assay at); Oryza sativa [Lee 2008]

Temperature optimum:
- 30 °C (assay at); Hordeum vulgare, Zea mays [Zhou 2008]
- 37 °C (assay at); Oryza sativa [Lee 2008]

pI:
- 5.48 (calculated from sequence); Zea mays [Zhou 2008]
- 5.64 (calculated from sequence); Hordeum vulgare [Zhou 2008]

Storage:
- 4°C, stable when stored in buffer containing 10% (v/v) glycerol for 3-4 weeks; Hordeum vulgare [Zhou 2008]
- 4°C, stable when stored in buffer containing 10% (v/v) glycerol for 34 weeks; Zea mays [Zhou 2008]

Cloning:
- expressed in Escherichia coli as glutathione S-transferase fusion protein; Oryza sativa [Lee 2008]
- expressed in Escherichia coli strain BL21; Oryza sativa Japonica Group [Lam 2015]
- expression in Escherichia coli; Hordeum vulgare, Zea mays [Zhou 2008]

Enzyme: EC 2.1.1.175: tricin synthase.
Class: Transferases > Transferring one-carbon groups > Methyltransferases
Synonyms: HvOMT1, ROMT-15, ROMT-17, ROMT9, ZmOMT1
BRENDA pathways: phenylpropanoid biosynthesis; suberin monomers biosynthesis
KEGG pathways: Biosynthesis of secondary metabolites; Flavone and flavonol biosynthesis; Flavonoid biosynthesis; Phenylpropanoid biosynthesis; Stilbenoid, diarylheptanoid and gingerol biosynthesis
MetaCyc pathways: capsaicin biosynthesis; chlorogenic acid biosynthesis I; chrysoeriol biosynthesis; coumarins biosynthesis (engineered); curcuminoid biosynthesis; phenylpropanoid biosynthesis; phenylpropanoids methylation (ice plant); polymethylated myricetin biosynthesis (tomato); scopoletin biosynthesis; suberin monomers biosynthesis; syringetin biosynthesis; tricetin methylation; tricin biosynthesis
Protein:
- Hordeum vulgare, Zea mays, Oryza sativa, Oryza sativa njavara [Zhou 2008, Shalini 2012]
- cultivar Zhonghua 11; Oryza sativa Japonica Group [Lam 2015]
- ROMT-15 (Q9XGP7); Oryza sativa [Lee 2008]
Names used:
- HvOMT1; Hordeum vulgare [Zhou 2008]
- ROMT-15; Oryza sativa [Lee 2008]
- ROMT-17; Oryza sativa [Lee 2008]
- ROMT9; Oryza sativa Japonica Group [Lam 2015]
- ZmOMT1; Zea mays [Zhou 2008]

References:
[Lee 2008] Lee, Y.; Kim, B.; Chong, Y.; Lim, Y.; Ahn, J. Cation dependent O-methyltransferases from rice (2008), Planta, 227, 641-647.
[Zhou 2008] Zhou, J.-M.; Fukushi, Y.; Wollenweber, E.; Ibrahim, R.K. Characterization of two O-methyltransferase-like genes in barley and maize (2008), Pharm. Biol., 46, 26-34.
[Shalini 2012] Shalini, V.; Bhaskar, S.; Kumar, K.S.; Mohanlal, S.; Jayalekshmy, A.; Helen, A. Molecular mechanisms of anti-inflammatory action of the flavonoid, tricin from Njavara rice (Oryza sativa L.) in human peripheral blood mononuclear cells: possible role in the inflammatory signaling (2012), Int. Immunopharmacol., 14, 32-38.
[Lam 2015] Lam, P.Y.; Liu, H.; Lo, C. Completion of tricin biosynthesis pathway in rice: cytochrome P450 75B4 is a unique chrysoeriol 5'-hydroxylase (2015), Plant Physiol., 168, 1527-1536.